A biochemical reaction

## Equation
ATP + 1-Phosphatidyl-1D-myo-inositol 4-phosphate <=> ADP + 1-Phosphatidyl-1D-myo-inositol 3,4-bisphosphate

## Compounds
  ATP (C00002, C10H16N5O13P3)
  ADP (C00008, C10H15N5O10P2)
  1-Phosphatidyl-1D-myo-inositol 4-phosphate (C01277, C11H18O16P2R2)
  1-Phosphatidyl-1D-myo-inositol 3,4-bisphosphate (C11554, C11H19O19P3R2)

## Substrate-product pairs
  ATP / ADP (RC00002)
  1-Phosphatidyl-1D-myo-inositol 4-phosphate / 1-Phosphatidyl-1D-myo-inositol 3,4-bisphosphate (RC00078)

## Pathways
  Inositol phosphate metabolism (map00562)
  Metabolic pathways (map01100)

The reaction described above: ATP:1-phosphatidyl-1D-myo-inositol-4-phosphate 3-phosphotransferase
KEGG reaction R05795

## Enzymes
  phosphatidylinositol-4-phosphate 3-kinase (EC 2.7.1.154)

## Orthologs
  phosphatidylinositol-4-phosphate 3-kinase (PIK3C2, K00923): human PIK3C2A, PIK3C2B, PIK3C2G
  phosphoinositide-3-kinase regulatory subunit alpha/beta/delta (PIK3R1_2_3, K02649): human P3R3URF-PIK3R3, PIK3R5, PIK3R1, PIK3R2, PIK3R3

## Cross-references
  RHEA: 18376
